# hsa-miR-449a

Organism: Homo sapiens
Source: DIANA-TarBase

Experimentally supported targets (201):
ACACA, ACSL4, ADH5, AFDN, ANKHD1-EIF4EBP3, ANKRD27, AP1G1, AP1G2, APBB2, APLP2, ARHGAP29, ASNS, ATP2B4, ATP5PD, ATP8B2, AXL, B4GALT1, BEND4, BLTP1, BTRC, CACNA1A, CCDC50, CCNG1, CD200, CDC42EP1,
CDK17, CDV3, CEMIP, CFAP43, CHD1, CHD6, CLCN3, CLTC, CNOT1, CNOT4, CORO1C, CPEB2, CPLX2, CTNND1, CXCL2, CYB5D1, CYBRD1, DCP2, DDX17, DDX39B, DEPP1, DIP2A, DNAJC10, DST, E2F5,
EFL1, EIF3G, EIF4G3, ELL2, EMP1, ENO1, EPB41L2, EPHA4, EXT1, FGD6, FGFR1, FHL2, FJX1, FLOT2, FOSL1, FST, GANAB, GAPDH, GLS, GNAI2, GNG12, GOLGA8B, H3C4, H4C1, HCFC1,
HNRNPH1, HUWE1, IFI35, IGFBP3, ILRUN, INTS8, IPO5, ITPR3, KHNYN, KMT2D, LAMA5, LAMC1, LDHA, LIMA1, LITAF, LPXN, LRRC40, LTBR, LZTFL1, MAML1, MAP1B, MAP7D3, MAPKAPK2, MARCHF8, MBD6,
MDH2, MDM4, MKLN1, MSN, MYH14, MYO1D, NAB1, NAP1L5, NAV2, NCOR1, NECTIN1, NFE2L1, NFKB1, NFKBIZ, NOTCH2, NR6A1, NRDE2, NSD1, NT5E, NTN1, NUP153, OAZ2, PABPC1, PDGFRA, PGAP4,
PHLDA1, PIGT, PIK3CA, PIM1, PLK2, PPIA, PPP1R11, PRDX1, PREB, PRELID1, PRMT2IP, PRRC2C, PRSS3, PSD3, PTPN23, PTPRM, PVR, PXN, RAB3GAP1, RAI14, RAPH1, RGS4, RNF19A, RNF24, RNF38,
RPL5, RPSA, RSRC1, SCMH1, SDCBP, SEC24B, SERINC1, SERPINA3, SERPINE1, SFT2D2, SLC25A3, SLC2A1, SLC30A6, SLC30A8, SLC48A1, SMC6, SNRPD2, SOCS5, SON, STC1, STC2, STEAP3, SURF4, TBC1D23, TBL1XR1,
TCF7L2, TFG, TGFB1I1, THBS1, TMEM219, TMSB10, TNFAIP3, TNRC18, TPD52, TPX2, TUBB2A, TULP4, TXNL1, UBQLN1, UGCG, USH2A, USP20, VEGFC, WDFY1, ZBED3, ZBTB38, ZDHHC8, ZFP36, ZFP36L1, ZFP36L2,
ZNF281
